Relations of Homo sapiens ATP5F1A in PhosphoSitePlus, through Pathway Commons

ATP5F1A has its phosphorylation controlled by TNK2 [PMID 35895804].